Biotin biosynthesis in Shigella boydii serotype 18 (strain CDC 3083-94 / BS512)

Class: Cofactor biosynthesis

Member: 8-amino-7-oxononanoate synthase, gene bioF (SbBS512_E2576), UniProt B2TVF4, EC 2.3.1.47
  6-carboxyhexanoyl-[ACP] + L-alanine + H(+) = (8S)-8-amino-7-oxononanoate + holo-[ACP] + CO2 [RHEA:42288]
  Cofactors: pyridoxal 5'-phosphate
  Function: Catalyzes the decarboxylative condensation of pimeloyl-[acyl-carrier protein] and L-alanine to produce 8-amino-7-oxononanoate (AON), [acyl-carrier protein], and carbon dioxide.
  Evidence for the pathway: by sequence model
Member: Pimeloyl-[acyl-carrier protein] methyl ester esterase, gene bioH (SbBS512_E3793), UniProt B2U3M2, EC 3.1.1.85
  6-carboxyhexanoyl-[ACP] methyl ester + H2O = 6-carboxyhexanoyl-[ACP] + methanol + H(+) [RHEA:42700]
  Location: Cytoplasm
  Function: The physiological role of BioH is to remove the methyl group introduced by BioC when the pimeloyl moiety is complete. It allows to synthesize pimeloyl-ACP via the fatty acid synthetic pathway through the hydrolysis of the ester bonds of pimeloyl-ACP esters.
  Evidence for the pathway: by sequence model

Sub-pathway: biotin from 7,8-diaminononanoate
Step 2 of 2: Biotin synthase, gene bioB (SbBS512_E2577), UniProt B2TVF5, EC 2.8.1.6
  (4R,5S)-dethiobiotin + (sulfur carrier)-SH + 2 reduced [2Fe-2S]-[ferredoxin] + 2 S-adenosyl-L-methionine = (sulfur carrier)-H + biotin + 2 5'-deoxyadenosine + 2 L-methionine + 2 oxidized [2Fe-2S]-[ferredoxin] [RHEA:22060]
  Cofactors: [4Fe-4S] cluster, [2Fe-2S] cluster
  Function: Catalyzes the conversion of dethiobiotin (DTB) to biotin by the insertion of a sulfur atom into dethiobiotin via a radical-based mechanism.
  Evidence for the pathway: by sequence model
